EC 1.1.1.331: secoisolariciresinol dehydrogenase (BRENDA)
Synonyms: FkSIRD, matairesinol biosynthetic enzyme, PhSDH, PpSD, PpSDH, SDH, sdh-PpH, SDH_Pp7, secoisolariciresinol dehydrogenase, SirD, SSDH

Xia, Z.Q.; Costa, M.A.; Pelissier, H.C.; Davin, L.B.; Lewis, N.G. Secoisolariciresinol dehydrogenase purification, cloning, and functional expression. Implications for human health protection (2001), J. Biol. Chem., 276, 12614-12623.
Organisms: Forsythia x intermedia, Podophyllum peltatum
Protein: Q94KL7 [Forsythia x intermedia]; Q94KL8 (fragment) [Podophyllum peltatum]
Substrates and products: (-)-secoisolariciresinol + 2 NAD+ -> (-)-matairesinol + 2 NADH + 2 H+ (conversion is enantiospecific, reaction proceeds via the corresponding lactol intermediate) [Forsythia x intermedia, Podophyllum peltatum]
Subunits: x * 32000, SDS-PAGE [Forsythia x intermedia]; x * 32000, calculated [Podophyllum peltatum]
Molecular weight: 32000 Da (x * 32000, SDS-PAGE) [Forsythia x intermedia]; 32000 Da (x * 32000, calculated) [Podophyllum peltatum]
Cloning: expression in Escherichia coli [Forsythia x intermedia, Podophyllum peltatum]

Youn, B.; Moinuddin, S.G.; Davin, L.B.; Lewis, N.G.; Kang, C. Crystal structures of apo-form and binary/ternary complexes of Podophyllum secoisolariciresinol dehydrogenase, an enzyme involved in formation of health-protecting and plant defense lignans (2005), J. Biol. Chem., 280, 12917-12926.
Organisms: Podophyllum peltatum
Protein: Q94KL8 (fragment)
Substrates and products: (-)-secoisolariciresinol + 2 NAD+ nicotinamide and the substrate are in the proper orientation for the well established B-face-specific hydride transfer to C-4 from the corresponding substrate reaction center, crystallization data. The Lys171 residue lowers the pKa of the phenolic hydroxyl group of the Tyr167 in the catalytic triad together with the positively charged NAD+. The Ser153 residue then shares its proton with the phenolic anionic group of Tyr167, and in this way, the latter can serve as a general base in substrate deprotonation during catalysis. Concomitant deprotonation of the (-)-secoisolariciresinol is then presumed to occur via the phenolic anion of Tyr167 with hydride transfer to NAD+, followed by nucleophilic attack to form the (-)-lactol intermediate from (-)-secoisolariciresinol. Subsequent dehydrogenation of the (-)-lactol can then occur by the same process involving Tyr167 as before and a newly bound NAD+ molecule to afford the dibenzyl furanone, (-)-matairesinol; products: (-)-matairesinol + 2 NADH + 2 H+
Cofactors: NADH
Crystal structure: crystal structures of the apo-form and binary/ternary complexes at 1.6, 2.8, and 2.0 A resolution, respectively. The enzyme is a homotetramer, consisting of an alpha/beta single domain monomer containing seven parallel beta-strands flanked by eight alpha-helices on both sides. Its overall monomeric structure shows a conserved Asp47 residue forming a hydrogen bond with both hydroxyl groups of the adenine ribose of NAD(H), and thus specificity toward NAD(H) instead of NADP(H). The highly conserved catalytic triad Ser153, Tyr167, and Lys171 is adjacent to both NAD(H) and substrate molecules, where Tyr167 functions as a general base

Lan, X.; Ren, S.; Yang, Y.; Chen, M.; Yang, C.; Quan, H.; Zhong, G.; Liao, Z. Molecular cloning and characterization of the secoisolariciresinol dehydrogenase gene involved in podophyllotoxin biosynthetic pathway from Tibet Dysosma (2010), J. Med. Plant Res., 4, 484-489.
Organisms: Dysosma tsayuensis
Protein: Q1ZZ69
Source tissue: fruit (low expression); no expression detected in leaf and flower. The expression levels of enzyme are not consistent with the amounts of podophyllotxin in the tissues tested; petiole (high expression); rhizome; root
Subunits: x * 29200, calculated
Molecular weight: 29200 Da (x * 29200, calculated)
pI: 6.3 (calculated)

Okunishi, T.; Sakakibara, N.; Suzuki, S.; Umezawa, T.; Shimada, M. Stereochemistry of matairesinol formation by Daphne secoisolariciresinol dehydrogenase (2004), J. Wood Sci., 50, 77-81.
Organisms: Daphne genkwa, Daphne odora
Substrates and products: (-)-secoisolariciresinol + 2 NAD+ -> (-)-matairesinol + 2 NADH + 2 H+ (product: product is optically pure, more than 99% enantiomeric excess. (-)-Matairesinol is formed preferentially in the in vitro reactions with enzyme preparations. The opposite (+)-enantiomer is isolated from Daphne genkwa shoot) [Daphne genkwa]; (-)-secoisolariciresinol + 2 NAD+ -> (-)-matairesinol + 2 NADH + 2 H+ (product: product is optically pure, more than 99% enantiomeric excess. (-)-Matairesinol is formed preferentially in the in vitro reactions with enzyme preparations. The opposite (+)-enantiomer is isolated from Daphne odora callus) [Daphne odora]
Source tissue: callus [Daphne odora]; shoot [Daphne genkwa]

Moinuddin, S.G.; Youn, B.; Bedgar, D.L.; Costa, M.A.; Helms, G.L.; Kang, C.; Davin, L.B.; Lewis, N.G. Secoisolariciresinol dehydrogenase: mode of catalysis and stereospecificity of hydride transfer in Podophyllum peltatum (2006), Org. Biomol. Chem., 4, 808-816.
Organisms: Podophyllum peltatum
Protein: Q94KL8
Substrates and products: (-)-secoisolariciresinol + 2 NAD+ -> (-)-matairesinol + 2 NADH + 2 H+ (NAD+ binds first followed by the substrate (-)-secoisolariciresinol. For hydride transfer, the incoming hydride abstracted from the substrate takes up the pro-S position in the NADH formed)
Specific activity: 3500 µmol/min/mg (wild-type, pH 8.8, 22°C)
Variants: K171A (mutation in conserved catalytic triad, complete loss of activity); S153A (mutation in conserved catalytic triad, severe reduction of activity); Y167A (mutation in conserved catalytic triad, complete loss of activity)
Names used: SDH

Kuo, H.J.; Wei, Z.Y.; Lu, P.C.; Huang, P.L.; Lee, K.T. Bioconversion of pinoresinol into matairesinol by use of recombinant Escherichia coli (2014), Appl. Environ. Microbiol., 80, 2687-2692 .
Organisms: Dysosma pleiantha
Protein: sdh (W8NQ72) (i.e Dysosma pleiantha)
Natural substrates and products: (-)-secoisolariciresinol + 2 NAD+ -> (-)-matairesinol + 2 NADH + 2 H+
Cofactors: NAD+ (the enzyme contains a conserved NAD+ binding domain, GxGGxG)
KM: 0.231 mM for (-)-secoisolariciresinol (pH 8.8, 20°C, recombinant His-tagged enzyme)
Variants: the two genes, termed plr-PpH and sdh-PpH, encoding pinoresinol-lariciresinol reductase (PLR) and secoisolariciresinol dehydrogenase (SDH), are linked to form two bifunctional fusion genes, plr-sdh and sdh-plr, which are expressed in Escherichia coli and purified. The proteins are linked via a (GGGGS)4 protein linker to maintain flexibility. Bioconversion in vitro at 22°C for 60 min shows that the conversion efficiency of fusion protein PLR-SDH is higher than that of the mixture of recombinant PLR and reacombinant SDH. The percent conversion of (+)-pinoresinol to matairesinol is 49.8% using PLR-SDH and only 17.7% using a mixture of rPLR and rSDH. Conversion of (+)-pinoresinol by fusion protein SDH-PLR stops at the intermediate product, secoisolariciresinol. In vivo, (+)-pinoresinol is completely converted to matairesinol by living recombinant Escherichia coli expressing PLR-SDH without addition of cofactors
Subunits: x * 34000, recombinant His-tagged enzyme, SDS-PAGE, x * 65000, recombinant His-tagged fusion enzyme PLR-SDH , SDS-PAGE
pH optimum: 8 (recombinant His-tagged fusion enzyme Sdh-PpH); 8.8 (recombinant His-tagged Sdh)
Temperature optimum: 20 °C (recombinant His-tagged Sdh); 22 °C (recombinant His-tagged fusion enzyme Sdh-PpH)
Cloning: gene sdh-PpH, DNA and amino acid sequence determination and analysis, sequence comparisons, recombinant expression of His-tagged enzyme in Escherichia coli strain M15. Genes plr-PpH, encoding pinoresinol-lariciresinol reductase (PLR), and sdh-PpH are linked to form two bifunctional fusion genes, plr-sdh and sdh-plr, which are expressed as functional His-tagged proteins in Escherichia coli strain M15. Establishment of a high-efficiency system for the conversion of (+)-pinoresinol to (-)-matairesinol in Escherichia coli expressing a Sdh-PpH fusion protein
Purification: recombinant enzyme SDH and bifunctional fusion enzyme PLR-SDH from Escherichia coli
Names used: SDH; sdh-PpH; secoisolariciresinol dehydrogenase

Morimoto, K.; Satake, H. Seasonal alteration in amounts of lignans and their glucosides and gene expression of the relevant biosynthetic enzymes in the Forsythia suspense leaf (2013), Biol. Pharm. Bull., 36, 1519-1523 .
Organisms: Forsythia x intermedia
Protein: Q94KL7 (Forsythia suspensa x Forsythia viridissima)
Natural substrates and products: (-)-secoisolariciresinol + 2 NAD+ -> (-)-matairesinol + 2 NADH + 2 H+
Cofactors: NAD+
Function: metabolism (the enzyme is involved in the lignan biosynthetic pathways in Forsythia, overview); physiological function (the enzyme SIRD is involved in the biosynthesis of lignan matairesinol in Forsythia. The leaves show seasonal alteration in amounts of major lignans, such as pinoresinol, matairesinol, and arctigenin, gene expression profile of secoisolariciresinol dehydrogenase (SIRD) and other related enzymes in the leaves of Forsythia suspense from April to November: all of the lignans in the leaf continuously increase from April to June, reach the maximal level in June, and then decrease)
Source tissue: leaf (seasonal alteration in amounts of major lignans, such as pinoresinol, matairesinol, and arctigenin, analysis of gene expression profile of secoisolariciresinol dehydrogenase (SIRD) and other related enzymes in the leaves of Forsythia suspense from April to November. The SIRD expression is prominent from April to May, not detected in June to July, and then increases again from September to November. All of the lignans in the leaf continuously increase from April to June, reach the maximal level in June, and then decrease)
Names used: SirD

Arneaud, S.L.; Porter, J.R. Investigation and expression of the secoisolariciresinol dehydrogenase gene involved in podophyllotoxin biosynthesis (2015), Mol. Biotechnol., 57, 961-973 .
Organisms: Phialocephala podophylli, Phialocephala podophylli PPE7, Podophyllum peltatum
Protein: A0A0M5K823 (isolated from the rhizomes of Podophyllum peltatum) [Phialocephala podophylli, Phialocephala podophylli PPE7]; A0A0M4J2R3 [Podophyllum peltatum]
Natural substrates and products: (-)-secoisolariciresinol + 2 NAD+ -> (-)-matairesinol + 2 NADH + 2 H+ [Podophyllum peltatum, Phialocephala podophylli, Phialocephala podophylli PPE7]
Cofactors: NAD+ [Podophyllum peltatum, Phialocephala podophylli]
Function: metabolism (the enzyme is part of the podophyllotoxin, PPT, biosynthetic pathway) [Podophyllum peltatum, Phialocephala podophylli]; the enzyme forms a homotetramer composed of an alpha/beta single domain structure with a dinucleotide-binding Rossmann fold for the binding of NAD+ and an active site with a highly conserved catalytic triad of amino acids, Ser153, Tyr167 and Lys171 [Podophyllum peltatum]; physiological function (the enzyme secoisolariciresinol dehydrogenase facilitates the dehydrogenation of secoisolariciresinol to form matairesinol, a mid-pathway intermediate product in podophyllotoxin, PPT, biosynthesis) [Podophyllum peltatum, Phialocephala podophylli]
Subunits: homotetramer (4 * 32000, about, sequence calculation) [Podophyllum peltatum]; the enzyme forms a homotetramer composed of an alpha/beta single domain structure with a dinucleotide-binding Rossmann fold for the binding of NAD+ and an active site with a highly conserved catalytic triad of amino acids, Ser153, Tyr167 and Lys171 [Podophyllum peltatum]
pH optimum: 8.8 (assay at) [Podophyllum peltatum, Phialocephala podophylli]
Temperature optimum: 30 °C (assay at) [Podophyllum peltatum, Phialocephala podophylli]
Cloning: DNA and amino acid sequence determination and analysis, sequence comparisons, cloning and expression in Escherichiaa coli strain JM109. Confirmation that the SD gene sequence originates from Phialocephala podophylli strain PPE7 fungal gDNA and is not a product from amplification of Podophyllum peltatum gDNA plant contamination is achieved through PCR amplification of any contaminating rbcL plant gene sequences in the PPE7 fungal gDNA template samples [Phialocephala podophylli]; gene SDH_Pp7, DNA and amino acid sequence determination and analysis, sequence comparisons, cloning and expression in Escherichia coli strain JM109, compatible codon optimization for expression in the heterologous host Pichia pastoris [Podophyllum peltatum]
Names used: PpSD [Podophyllum peltatum]; SDH_Pp7 [Podophyllum peltatum]

Shiraishi, A.; Murata, J.; Matsumoto, E.; Matsubara, S.; Ono, E.; Satake, H. De novo transcriptomes of Forsythia koreana using a novel assembly method insight into tissue- and species-specific expression of lignan biosynthesis-related gene (2016), PLoS ONE, 11, e0164805 .
Organisms: Forsythia koreana
Natural substrates and products: (-)-secoisolariciresinol + 2 NAD+ -> (-)-matairesinol + 2 NADH + 2 H+
Cofactors: NAD+
Function: evolution (molecular phylogenetic analysis of specialized metabolic enzyme genes from lignan-producing plants, two common gene clusters include genes from various plants and plant lineage-specific gene clusters. The specialized metabolic enzyme genes from lignan-producing plants include enzymes involved in the early common lignan biosynthesis upstream of matairesinol such as PLR and SIRD, suggesting that they have occurred in their ancestral plants and conserved their biological functions); metabolism (the enzyme is involved in the lignan biosynthesis pathway, overview); physiological function (matairesinol biosynthesis is prominently enhanced and matairesinol is highly accumulated in callus)
Expression: up-regulated (all of the enzymes responsible for the biosynthesis of lignan aglycones, also SIRD, are upregulated in callus)
Source tissue: callus (high expression level of FkSIRD); leaf; tissue- and species-specific expression of the lignan biosynthesis-related gene FkSIRD, transcriptome analysis, overview. The expression levels of DIR, PLR, SIRD, and MOMT are 40fold, 5fold, 50fold, and 2fold higher in callus than in leaf, respectively
Cloning: gene FkSIRD, DNA and amino acid sequence determination and analysis from Forsythia genome, phylogenetic analysis, quantitative RT-PCR enzyme expression analysis
Names used: FkSIRD; matairesinol biosynthetic enzyme; secoisolariciresinol dehydrogenase; SirD

Wankhede, D.P.; Biswas, D.K.; Rajkumar, S.; Sinha, A.K. Expressed sequence tags and molecular cloning and characterization of gene encoding pinoresinol/lariciresinol reductase from Podophyllum hexandrum (2013), Protoplasma, 250, 1239-1249 .
Organisms: Sinopodophyllum hexandrum
Protein: SDH (A3F5F0) (cvs. Yada and Jobrang)
Natural substrates and products: (-)-secoisolariciresinol + 2 NAD+ -> (-)-matairesinol + 2 NADH + 2 H+
Cofactors: NAD+
Function: metabolism (the enzyme is part of the podophyllotoxin, PPT, biosynthetic pathway, overview. Podophyllotoxin is an important aryltetralin lignan, that possesses antitumor and antihyperlipidemic activities)
Expression: up-regulated (the enzyme expression is induced by wounding and methyl jasmonate, while UV light induces short peaks of the enzyme expression after 6 h intervals, expression pattern of PhSDH in different tissues and under abiotic stress, overview)
Source tissue: leaf; expression pattern of PhSDH in different tissues and under abiotic stress, overview. PhSDH has the lowest expression in leaf compared to stem and root; rhizome; root; stem
Cloning: gene PhSDH, sequence comparisons, semiquantitative RT-PCR expression analysis
Names used: PhSDH

Decembrino, D.; Ricklefs, E.; Wohlgemuth, S.; Girhard, M.; Schullehner, K.; Jach, G.; Urlacher, V.B. Assembly of plant enzymes in E. coli for the production of the valuable (-)-podophyllotoxin precursor (-)-pluviatolide (2020), ACS Synth. Biol., 9, 3091-3103 .
Organisms: Dysosma pleiantha
Protein: A0A0B4KYE1 (Dysosma pleiantha)
Natural substrates and products: (-)-secoisolariciresinol + 2 NAD+ -> (-)-matairesinol + 2 NADH + 2 H+
Substrates and products: (-)-secoisolariciresinol + 2 NAD+ -> (-)-matairesinol + 2 NADH + 2 H+ (the enantiomeric purity of formed (-)-matairesinol is over 99.9% in the reaction with the recombinant enzyme when tested with racemic secoisolariciresinol, high enantioselectivity, LC/MS and chiral HPLC analysis)
Cofactors: NAD+
Function: metabolism (the enzyme is involved in the enzymatic cascade for (-)-podophyllotoxin biosynthesis)
Variants: assembly of plant enzymes in Escherichia coli for the production of the valuable (-)-podophyllotoxin precursor (-)-pluviatolide. (-)-Pluviatolide is considered a crossroad compound in lignan biosynthesis, because the methylenedioxy bridge in its structure, resulting from the oxidation of (-)-matairesinol, channels the biosynthetic pathway toward the microtubule depolymerizer (-)-podophyllotoxin. This oxidation reaction is catalyzed with high regio- and enantioselectivity by a cytochrome P450 monooxygenase from Sinopodophyllum hexandrum (CYP719A23), which is expressed and optimized regarding redox partners in Escherichia coli. Pinoresinol-lariciresinol reductase from Forsythia intermedia (FiPLR), secoisolariciresinol dehydrogenase from Podophyllum pleianthum (PpSDH), and CYP719A23 are coexpressed together with a suitable NADPH-dependent reductase to ensure P450 activity, allowing for four sequential biotransformations without intermediate isolation. By using an Escherichia coli strain coexpressing the enzymes originating from four plants, (+)-pinoresinol is efficiently converted, allowing the isolation of enantiopure (-)-pluviatolide at a concentration of 137 mg/l (enantiomeric excess over 99% with 76% isolated yield), reaction scheme and method, overview
pH optimum: 7.5 (assay at)
Temperature optimum: 25 °C (assay at)
Cloning: functional coexpression of pinoresinol-lariciresinol reductase from Forsythia intermedia (FiPLR), secoisolariciresinol dehydrogenase from Podophyllum pleianthum (PpSDH), and CYP719A23 together with a suitable NADPH-dependent reductase to ensure P450 activity in Escherichia coli. Escherichia coli is cotransformed with two plasmids, generating a modular coexpression system: a pCDFDuet-1 vector harboring the genes encoding for FiPLR and PpSDH (FiPLR-PpSDH module) and either a pETDuet-1 or pET28a-(+) vector harboring P450-redox partner combinations (P450-module), method, overview
Names used: PpSDH; SSDH

Palaniyandi, K.; Jun, W. Low temperature enhanced the podophyllotoxin accumulation vis-a-vis its biosynthetic pathway gene(s) expression in Dysosma versipellis (Hance) M. Cheng - a pharmaceutically important medicinal plant (2020), Process Biochem., 95, 197-203 .
Organisms: Dysosma versipellis
Protein: B2LSD3
Natural substrates and products: (-)-secoisolariciresinol + 2 NAD+ -> (-)-matairesinol + 2 NADH + 2 H+
Cofactors: NAD+
Function: metabolism (the enzyme catalyzes a step in the podophyllotoxin biosynthesis pathway)
Expression: up-regulated (mRNA expression analysis of podophyllotoxin pathway genes secoisolariciresinol dehydrogenase and pinoresionol lariciresinol reductase shows that the expression levels are upregulated by low temperature. In addition, plants grown at low temperature of 4-6°C show markedly increased podophyllotoxin accumulation compared to 3.49fold in rhizome of Dysosma versipellis than the greenhouse temperature of 25-30°C)
Source tissue: rhizome
Variants: podophyllotoxin biosynthesis pathway genes expression at low temperature. The low temperature enhances the podophyllotoxin accumulation in Dysosma versipellis
Cloning: recombinant overexpression of endogenous enzymes secoisolariciresinol dehydrogenase (SDH) and pinoresinollariciresinol reductase (PLR) in Dysosma versipellis, quantitative RT-PCR expression analysis
Names used: SDH